MNXR202172: reaction in the MetaNetX namespace

Reaction: adenosine 3',5'-bisphosphate + an 8-O-sulfo-ganglioside GM1b + H(+) = 3'-phosphoadenylyl sulfate + a ganglioside GM1b
Mass and charge balanced.
Compounds:
- adenosine 3',5'-bisphosphate (MNXM1103458; chebi:58343), C10H11N5O10P2, charge -4, SMILES NC1=NC=NC2=C1N=CN2[C@@H]1O[C@H](COP(=O)([O-])[O-])[C@@H](OP(=O)([O-])[O-])[C@H]1O
- an 8-O-sulfo-ganglioside GM1b (MNXM1561227; chebi:194084), C41H65N3O34S*2, charge -2, SMILES [*]C(=O)N[C@@H](CO[C@@H]1O[C@H](CO)[C@@H](O[C@@H]2O[C@H](CO)[C@H](O[C@@H]3O[C@H](CO)[C@H](O)[C@H](O[C@@H]4O[C@H](CO)[C@H](O)[C@H](O[C@]5(C(=O)[O-])C[C@H](O)[C@@H](NC(C)=O)[C@H]([C@H](O)[C@@H](CO)OS(=O)(=O)[O-])O5)[C@H]4O)[C@H]3NC(C)=O)[C@H](O)[C@H]2O)[C@H](O)[C@H]1O)[C@@H]([*])O
- H(+) (MNXM1; mnx:PROTON), H, charge 1, SMILES [H+]
- 3'-phosphoadenylyl sulfate (MNXM1104555; chebi:58339), C10H11N5O13P2S, charge -4, SMILES NC1=NC=NC2=C1N=CN2[C@@H]1O[C@H](COP(=O)([O-])OS(=O)(=O)[O-])[C@@H](OP(=O)([O-])[O-])[C@H]1O
- a ganglioside GM1b (MNXM162361; chebi:90151), C41H66N3O31*2, charge -1, SMILES [*]C(=O)N[C@@H](CO[C@@H]1O[C@H](CO)[C@@H](O[C@@H]2O[C@H](CO)[C@H](O[C@@H]3O[C@H](CO)[C@H](O)[C@H](O[C@@H]4O[C@H](CO)[C@H](O)[C@H](O[C@]5(C(=O)[O-])C[C@H](O)[C@@H](NC(C)=O)[C@H]([C@H](O)[C@H](O)CO)O5)[C@H]4O)[C@H]3NC(C)=O)[C@H](O)[C@H]2O)[C@H](O)[C@H]1O)[C@@H]([*])O

The same reaction in each source database:
- Rhea 74843: a ganglioside GM1b + 3'-phosphoadenylyl sulfate = an 8-O-sulfo-ganglioside GM1b + adenosine 3',5'-bisphosphate + H(+)
